14,15-eicosa-5-enoic acid
Homo sapiens, Comparative Toxicogenomics Database, MeSH C494022

Interactions in context:
- 14,15-eicosa-5-enoic acid inhibits the reaction [11,12-epoxy-5,8,14-eicosatrienoic acid results in increased phosphorylation of and results in increased activity of EGFR protein] (PMID 20804500)
- 14,15-eicosa-5-enoic acid results in decreased phosphorylation of and results in decreased activity of EGFR protein (PMID 20804500)
